Norepinephrine
Ovis aries, Comparative Toxicogenomics Database, MeSH D009638

Effects on cell and tissue processes:
- Labetalol inhibits the reaction [Norepinephrine results in increased regulation of blood pressure], in Cardiovascular System (PMID 1671324)
- Norepinephrine results in increased regulation of blood pressure, in Cardiovascular System (PMID 1671324)
- Labetalol inhibits the reaction [Norepinephrine results in increased vasoconstriction], in Uterus, Blood Vessels (PMID 1671324)
- Norepinephrine results in increased vasoconstriction, in Uterus, Blood Vessels (PMID 1671324)
